DHX15: pathway-derived functional interactions
Reactome functional interaction network. Organism: Homo sapiens.

DHX15 acts on [catalysis, same complex, shared input] BUD13, CWC25, CWC27, CWF19L2, DHX16, DHX35, DHX38, GCFC2, GPATCH1, GPKOW, MFAP1, NSRP1, PPIL2, PPIL4, PRPF18, PRPF38A, RBMX2, RNF113A, SNIP1, TFIP11, UBL5, WBP4, WDR70, YJU2, ZMAT2.
DHX15 acts on and is acted on by [catalysis, same complex, shared input] ACIN1, ALYREF, AQR, BCAS2, BUD31, C9ORF78, CACTIN, CASC3, CCDC12, CDC40, CDC5L, CHERP, CRNKL1, CTNNBL1, CWC15, CWC22, DDX41, DDX46, DDX5, DHX8, EFTUD2, EIF4A3, FAM32A, FAM50A, FUS, GTF2F1, GTF2F2, HNRNPA1, HNRNPA2B1, HNRNPA3, HNRNPC, HNRNPD, HNRNPF, HNRNPH1, HNRNPH2, HNRNPK, HNRNPL, HNRNPM, HNRNPR, HNRNPU, HSPA8, ISY1, LENG1, MAGOH, MAGOHB, NCBP1, NCBP2, NKAP, PCBP1, PCBP2, PHF5A, PLRG1, PNN, POLR2A, POLR2B, POLR2C, POLR2D, POLR2E, POLR2F, POLR2G, POLR2H, POLR2I, POLR2J, POLR2K, POLR2L, PPIE, PPIG, PPIL1, PPIL3, PPWD1, PQBP1, PRCC, PRKRIP1, PRPF19, PRPF8, PTBP1, PUF60, RBM10, RBM17, RBM22, RBM8A, RBMX, RNPS1, SAP18, SDE2, SLU7, SMNDC1, SNRNP200, SNRNP40, SNRPA1, SNRPB, SNRPB2, SNRPD1, SNRPD2, SNRPD3, SNRPE, SNRPF, SNRPG, SNRPN, SNW1, SRRM1, SRRM2, SRRT, SRSF1, SRSF10, SRSF11, SRSF12, SRSF2, SRSF3, SRSF4, SRSF5, SRSF6, SRSF7, SRSF8, SRSF9, STEEP1, SYF2, TRA2B, U2SURP, UPF3B, WBP11, XAB2, YBX1, ZNF830.
DHX15 is acted on by [catalysis, same complex, shared input] DHX9, HTATSF1, PRPF40A, RBM25, RBM39, SNRNP70, SNRPA, SNRPC, SUGP1, U2AF1, U2AF1L4, U2AF2.
DHX15 is acted on by [catalysis, shared input] LUC7L3, RBM7, SF1.
DHX15 is functionally linked, without direction, to [same complex, shared input] CCAR1, DDX23, DDX39B, DNAJC8, IK, LSM2, LSM3, LSM4, LSM5, LSM6, LSM7, LSM8, MTREX, PPIH, PPP1R8, PRP4K, PRPF3, PRPF31, PRPF4, PRPF6, RBM42, RBM5, SART1, SMU1, SNRNP27, SNU13, TCERG1, TXNL4A, USP39.
DHX15 is functionally linked, without direction, to [same complex] CD2BP2, CLP1, CPSF1, CPSF2, CPSF3, CPSF4, CPSF6, CPSF7, CSTF1, CSTF2, CSTF2T, CSTF3, DDX42, ELAVL1, ELAVL2, FIP1L1, HNRNPA0, HNRNPUL1, NUDT21, PABPN1, PAPOLA, PCF11, SF3A1, SF3A2, SF3A3, SF3B1, SF3B2, SF3B3, SF3B4, SF3B5, SF3B6, SYMPK, WDR33.